Pathway figure: MCU mediates acute mCa2+ overload in the face of cytosolic Ca2+ overload, and triggers permeability transition and cardiomyocyte death in IR-injury
Paper: The debate continues – What is the role of MCU and mitochondrial calcium uptake in the heart?. Joanne F. Garbincius, et al. J Mol Cell Cardiol. ;143:163-174. PMC7938348, F3
Possible Homo sapiens genes, matched automatically to the figure's text: MCU

Caption: mCa2+ uptake through MCU can trigger mitochondrial permeability transition, leading to mitochondrial swelling, membrane rupture, and the initiation of necrotic cell death. This pathway is largely responsible for cardiomyocyte death in myocardial IR-injury and heart failure. Acute inhibition or genetic disruption of MCU function can prevent excessive mCa2+ uptake, mPTP opening, and necrosis during IR-injury. With chronic, sustained MCU disruption, cardiomyocytes can remodel such that the protective effects against acute injury are lost. The mPTP may be sensitized to low levels of mCa2+, and thus open even in the absence of rapid mCa2+ uptake, perhaps in response to smaller, more gradual increases in mCa2+ mediated by MCU-independent mCa2+ uptake pathways. Chronic MCU disruption also causes upregulation of additional cell death pathways that may allow for cardiomyocyte death during IR-injury, even in the context of reduced mCa2+ uptake.
